Organism: Mus musculus
Source: PhosphoSitePlus regulatory sites

Modified sites with a known effect (4):
- Y11 phosphorylation: TQKNLFPyGDYLNSS | function: molecular association, regulation; intracellular localization; phosphorylation; enzymatic activity, induced | protein binding: EGFR (effect not reported) | PMID 15282299; 9837959
- Y14 phosphorylation: NLFPYGDyLNSSQLH | function: intracellular localization | note: Y14 F and YallF showed altered location in cytoplasm rather than at the plasmamembrane. | PMID 15282299
- Y165 phosphorylation: HTASKQKyLENYLNR | domain PX | function: intracellular localization; phosphorylation; enzymatic activity, induced | PMID 15282299
- Y470 phosphorylation: GRWDDVQyRLTDLGD | function: intracellular localization | note: Y14 F and YallF showed altered location in cytoplasm rather than at the plasmamembrane. | PMID 15282299

Protein: Pld2 (phospholipase D2)
Protein type: EC 3.1.4.4; Lipid Metabolism - ether lipid; Lipid Metabolism - glycerophospholipid; Motility/polarity/chemotaxis; Phospholipase
UniProt: P97813
